Reaction: 1,2-Diacyl-sn-glycerol(18:0/16:1(9Z)) + UDP-alpha-D-galactose = 1,2-Diacyl-3-O-galactosyl-sn-glycerol(18:0/16:1(9Z)) + UDP
Not balanced or not checked.
Compounds:
- 1,2-Diacyl-sn-glycerol(18:0/16:1(9Z)) (MNXM1091534; biggM:12dgr1801619Z)
- UDP-alpha-D-galactose (MNXM1104754; chebi:66914), C15H22N2O17P2, charge -2, SMILES O=C1C=CN([C@@H]2O[C@H](COP(=O)([O-])OP(=O)([O-])O[C@H]3O[C@H](CO)[C@H](O)[C@H](O)[C@H]3O)[C@@H](O)[C@H]2O)C(=O)N1
- 1,2-Diacyl-3-O-galactosyl-sn-glycerol(18:0/16:1(9Z)) (MNXM1093371; biggM:mgdg1801619Z)
- UDP (MNXM1102128; chebi:58223), C9H11N2O12P2, charge -3, SMILES O=C1C=CN([C@@H]2O[C@H](COP(=O)([O-])OP(=O)([O-])[O-])[C@@H](O)[C@H]2O)C(=O)N1

The same reaction in each source database:
- BiGG: H+ + UDP C9H11N2O12P2 + 1,2-Diacyl-3-O-galactosyl-sn-glycerol(18:0/16:1(9Z)) = UDPgalactose + 1,2-Diacyl-sn-glycerol(18:0/16:1(9Z))

Names: Monogalactosyldiacylglycerol synthase(18:0/16:1(9Z))

Source identifiers: BiGG MGDGS_STC_HDE_h
MetaNetX MNXR159672
